CRKII-C3G complex

Organism: Homo sapiens

Subunits:
Adapter molecule crk (CRK, UniProt P46108). The Crk-I and Crk-II forms differ in their biological activities. Crk-II has less transforming activity than Crk-I. Crk-II mediates attachment-induced MAPK8 activation, membrane ruffling and cell motility in a Rac-dependent manner. Involved in phagocytosis of apoptotic cells and cell motility via its interaction with DOCK1 and DOCK4. May regulate the EFNA5-EPHA3 signaling.
Rap guanine nucleotide exchange factor 1 (RAPGEF1, UniProt Q13905). Guanine nucleotide-releasing protein that binds to SH3 domain of CRK and GRB2/ASH. Transduces signals from CRK to activate RAS. Plays a role in the establishment of basal endothelial barrier function. Plays a role in nerve growth factor (NGF)-induced sustained activation of Rap1 and neurite outgrowth.